X-linked panhypopituitarism
KEGG disease H02038
Category: Endocrine and metabolic disease

X-linked panhypopituitarism is a rare genetic condition characterized by hypopituitarism, delayed pubertal development, and short stature. Duplications and deletions of Xq26-27 including SOX3 have been implicated in the etiology of this disease.

## Genes
* SOX3 (SRY-box transcription factor 3)

## Parent group
* Growth hormone deficiency
* Hypopituitarism

## Classification
* Human diseases in ICD-11 classification > 05 Endocrine, nutritional or metabolic diseases > Endocrine diseases > Disorders of the pituitary hormone system > 5A61  Hypofunction or certain other specified disorders of pituitary gland

## Cross-references
* ICD-11: 5A61.0
* MeSH: D007018
* OMIM: 312000

## References
* Woods KS et al. Over- and underdosage of SOX3 is associated with infundibular hypoplasia and hypopituitarism. Am J Hum Genet 76:833-49 (2005) doi:10.1086/430134
* Hol FA et al. Identification and characterization of an Xq26-q27 duplication in a family with spina bifida and panhypopituitarism suggests the involvement of two distinct genes. Genomics 69:174-81 (2000) doi:10.1006/geno.2000.6327
* Jelsig AM et al. A complex phenotype in a family with a pathogenic SOX3 missense variant. Eur J Med Genet S1769-7212(17)30464-0 (2017) doi:10.1016/j.ejmg.2017.11.012
